Reaction: 28 UDP + 28 H(+) + [beta-D-galactofuranosyl-(1->5)-beta-D-galactofuranosyl-(1->6)]14-beta-D-galactofuranosyl-(1->5)-beta-D-galactofuranosyl-(1->4)-alpha-L-rhamnopyranosyl-(1->3)-N-acetyl-alpha-D-glucosaminyl-diphospho-trans,octa-cis-decaprenol = 28 UDP-alpha-D-galactofuranose + beta-D-galactofuranosyl-(1->5)-beta-D-galactofuranosyl-(1->4)-alpha-L-rhamnosyl-(1->3)-N-acetyl-alpha-D-glucosaminyl-diphospho-trans,octa-cis-decaprenol
Mass and charge balanced.
Compounds:
- UDP (MNXM1102128; chebi:58223), C9H11N2O12P2, charge -3, SMILES O=C1C=CN([C@@H]2O[C@H](COP(=O)([O-])OP(=O)([O-])[O-])[C@@H](O)[C@H]2O)C(=O)N1
- H(+) (MNXM1; mnx:PROTON), H, charge 1, SMILES [H+]
- [beta-D-galactofuranosyl-(1->5)-beta-D-galactofuranosyl-(1->6)]14-beta-D-galactofuranosyl-(1->5)-beta-D-galactofuranosyl-(1->4)-alpha-L-rhamnopyranosyl-(1->3)-N-acetyl-alpha-D-glucosaminyl-diphospho-trans,octa-cis-decaprenol (MNXM97197; chebi:67212), C244H405NO166P2, charge -2, SMILES CC(=O)N[C@H]1[C@@H](OP(=O)([O-])OP(=O)([O-])OC/C=C(/C)CC/C=C(/C)CC/C=C(/C)CC/C=C(/C)CC/C=C(/C)CC/C=C(/C)CC/C=C(/C)CC/C=C(/C)CC/C=C(\C)CCC=C(C)C)O[C@H](CO)[C@@H](O)[C@@H]1O[C@@H]1O[C@@H](C)[C@H](O[C@@H]2O[C@@H]([C@@H](CO)O[C@@H]3O[C@@H]([C@H](O)CO[C@@H]4O[C@@H]([C@@H](CO)O[C@@H]5O[C@@H]([C@H](O)CO[C@@H]6O[C@@H]([C@@H](CO)O[C@@H]7O[C@@H]([C@H](O)CO[C@@H]8O[C@@H]([C@@H](CO)O[C@@H]9O[C@@H]([C@H](O)CO[C@@H]%10O[C@@H]([C@@H](CO)O[C@@H]%11O[C@@H]([C@H](O)CO[C@@H]%12O[C@@H]([C@@H](CO)O[C@@H]%13O[C@@H]([C@H](O)CO[C@@H]%14O[C@@H]([C@@H](CO)O[C@@H]%15O[C@@H]([C@H](O)CO[C@@H]%16O[C@@H]([C@@H](CO)O[C@@H]%17O[C@@H]([C@H](O)CO[C@@H]%18O[C@@H]([C@@H](CO)O[C@@H]%19O[C@@H]([C@H](O)CO[C@@H]%20O[C@@H]([C@@H](CO)O[C@@H]%21O[C@@H]([C@H](O)CO[C@@H]%22O[C@@H]([C@@H](CO)O[C@@H]%23O[C@@H]([C@H](O)CO[C@@H]%24O[C@@H]([C@@H](CO)O[C@@H]%25O[C@@H]([C@H](O)CO[C@@H]%26O[C@@H]([C@@H](CO)O[C@@H]%27O[C@@H]([C@H](O)CO[C@@H]%28O[C@@H]([C@@H](CO)O[C@@H]%29O[C@@H]([C@H](O)CO[C@@H]%30O[C@@H]([C@@H](CO)O[C@@H]%31O[C@@H]([C@H](O)CO)[C@H](O)[C@H]%31O)[C@H](O)[C@H]%30O)[C@H](O)[C@H]%29O)[C@H](O)[C@H]%28O)[C@H](O)[C@H]%27O)[C@H](O)[C@H]%26O)[C@H](O)[C@H]%25O)[C@H](O)[C@H]%24O)[C@H](O)[C@H]%23O)[C@H](O)[C@H]%22O)[C@H](O)[C@H]%21O)[C@H](O)[C@H]%20O)[C@H](O)[C@H]%19O)[C@H](O)[C@H]%18O)[C@H](O)[C@H]%17O)[C@H](O)[C@H]%16O)[C@H](O)[C@H]%15O)[C@H](O)[C@H]%14O)[C@H](O)[C@H]%13O)[C@H](O)[C@H]%12O)[C@H](O)[C@H]%11O)[C@H](O)[C@H]%10O)[C@H](O)[C@H]9O)[C@H](O)[C@H]8O)[C@H](O)[C@H]7O)[C@H](O)[C@H]6O)[C@H](O)[C@H]5O)[C@H](O)[C@H]4O)[C@H](O)[C@H]3O)[C@H](O)[C@H]2O)[C@@H](O)[C@H]1O
- UDP-alpha-D-galactofuranose (MNXM1102185; chebi:66915), C15H22N2O17P2, charge -2, SMILES O=C1C=CN([C@@H]2O[C@H](COP(=O)([O-])OP(=O)([O-])O[C@H]3O[C@@H]([C@H](O)CO)[C@H](O)[C@H]3O)[C@@H](O)[C@H]2O)C(=O)N1
- beta-D-galactofuranosyl-(1->5)-beta-D-galactofuranosyl-(1->4)-alpha-L-rhamnosyl-(1->3)-N-acetyl-alpha-D-glucosaminyl-diphospho-trans,octa-cis-decaprenol (MNXM1108561; chebi:67210), C76H125NO26P2, charge -2, SMILES CC(=O)N[C@H]1[C@@H](OP(=O)([O-])OP(=O)([O-])OC/C=C(/C)CC/C=C(/C)CC/C=C(/C)CC/C=C(/C)CC/C=C(/C)CC/C=C(/C)CC/C=C(/C)CC/C=C(/C)CC/C=C(\C)CCC=C(C)C)O[C@H](CO)[C@@H](O)[C@@H]1O[C@@H]1O[C@@H](C)[C@H](O[C@@H]2O[C@@H]([C@@H](CO)O[C@@H]3O[C@@H]([C@H](O)CO)[C@H](O)[C@H]3O)[C@H](O)[C@H]2O)[C@@H](O)[C@H]1O

The same reaction in each source database:
- Rhea: beta-D-galactofuranosyl-(1->5)-beta-D-galactofuranosyl-(1->4)-alpha-L-rhamnosyl-(1->3)-N-acetyl-alpha-D-glucosaminyl-diphospho-trans,octa-cis-decaprenol + 28 UDP-alpha-D-galactofuranose = [beta-D-galactofuranosyl-(1->5)-beta-D-galactofuranosyl-(1->6)]14-beta-D-galactofuranosyl-(1->5)-beta-D-galactofuranosyl-(1->4)-alpha-L-rhamnopyranosyl-(1->3)-N-acetyl-alpha-D-glucosaminyl-diphospho-trans,octa-cis-decaprenol + 28 UDP + 28 H(+)

Names: galactofuranosylgalactofuranosylrhamnosyl-N-acetylglucosaminyl-diphospho-decaprenol beta-1,5/1,6-galactofuranosyltransferase
EC numbers: 2.4.1.288 (galactofuranosylgalactofuranosylrhamnosyl-N-acetylglucosaminyl-diphospho-decaprenol beta-1,5/1,6-galactofuranosyltransferase)
Source identifiers: Rhea 34391
MetaNetX MNXR166969
